Pathway figure: Multifactorial pathogenesis of primary Sjögren’s syndrome: interferons as culprits in the self-amplifying pathogenic loop
Paper: The clinical relevance of animal models in Sjögren’s syndrome: the interferon signature from mouse to man. Naomi I Maria, et al. Arthritis Res Ther. 2015;17(1):172. PMC4490668, F1
Candidate Homo sapiens genes, from OCR of the figure and alias matching: SSB, TLR7, PDC, RO60, TH

Caption: Multifactorial pathogenesis of primary Sjögren’s syndrome: interferons as culprits in the self-amplifying pathogenic loop. A damage trigger such as stress or infection leads to accumulating apoptotic debris, inducing rapid interferon (IFN) type I production by plasmacytoid dendritic cells (pDCs). IFN type I then binds to IFNα,β receptor (IFNAR) on adjacent target cells, which induces an IFN signature and IFN-primed mature effector cells, amongst others, by perpetuating the TLR7 pathway in autoreactive plasma cells as well as self-amplification in the pDCs. TLR7 upregulation in autoreactive plasma cells increases RNA-associated autoantibody production (SSA/Ro52, SSA/Ro60 and SSB/La). These RNA-associated autoantibodies form immune complexes together with self-apoptotic debris, further triggering the TLR7 pathway. Prolonged inflammation can lead to exhaustion of the complement system with decreased complement-mediated solubilisation and further accumulation of immune complexes. Neutrophils can cause further tissue damage by forming neutrophil extracellular traps, these netting neutrophils also being potent inducers of IFN type I production. Autoantibodies induce netting of IFN-primed neutrophils, further amplifying the loop. IFN-primed dendritic cells (DCs) activate T cells, as well as natural killer and natural killer T cells (data not shown), to produce vast amounts of IFN type II (IFNγ). Although TLRs are widely considered the usual suspects in autoimmune pathophysiology, recently the cytoplasmic RIG-I-like family of helicases (RLHs), RIG-I (DDX58) and MDA5 (IFIH1) have been gaining the spotlight as co-conspirators. Evidence points towards a collaborative effort between TLRs and RLHs, together enhancing inappropriate self-recognition and sustained IFN overactivation. IFIH1 upregulation has been identified in IFN-positive pDCs of primary Sjögren’s syndrome patients (unpublished data), as previously in glands of Sjögren’s syndrome-like (C57BL/6.NOD-Aec1Aec2) mice []. This IFN-driven pathogenic loop in primary Sjögren’s syndrome, in part driven by aberrant sensing of nucleic acids, can potentially lead to functional decline or even loss of function in target tissues. APRIL, a proliferation inducing ligand; BAFF, B-cell activating factor; IL, interleukin; MDA5, melanoma differentiation-associated protein 5; MHC, major histocompatibility complex; RIG-I, retinoic acid-inducible gene 1; Th17, T-helper type 17; TLR, Toll-like receptor; Treg, regulatory T cells
